pathway: Nicotinate and nicotinamide metabolism

ModelSEED model template for fungi. Each reaction is followed by the functional roles that bring it into a model.

H2O + NAD <=> H+ + Nicotinamide + ADPribose (rxn00075; gapfilling)
H2O + Nicotinamide => NH3 + Niacin (rxn00938; conditional)
  requires: Nicotinamidase (EC 3.5.1.19)
H2O + NADP + Niacin <=> NADPH + H+ + 6-Hydroxynicotinate (rxn01261; conditional)
H2O + O2 + 6-Hydroxynicotinate <=> H2O2 + 2,6-Dihydroxynicotinate (rxn04998; conditional)
  requires: 6-hydroxynicotinate dehydrogenase (EC 1.17.3.3)
H2O + O2 + 2,6-Dihydroxynicotinate <=> CO2 + Formate + H+ + Maleamate (rxn07773; gapfilling)
NH3 + Maleate <=> H2O + Maleamate (rxn02523; conditional)
H2O + N-Formyl maleamic acid <=> Formate + H+ + Maleamate (rxn12748; conditional)
H2O + NAD => AMP + 2 H+ + Nicotinamide ribonucleotide (rxn00076; conditional)
ATP + H+ + Nicotinamide ribonucleotide <=> NAD + PPi (rxn00105; conditional)
  requires: Nicotinamide-nucleotide adenylyltransferase, NadM family (EC 2.7.7.1) OR Nicotinamide-nucleotide adenylyltransferase, NadR family (EC 2.7.7.1) OR Nicotinamide-nucleotide adenylyltransferase (EC 2.7.7.1) OR nicotinate-nucleotide adenylyltransferase (EC 2.7.7.18)
ATP + NAD <=> NADP + ADP + H+ (rxn00077; conditional)
  requires: NAD kinase (EC 2.7.1.23)
NAD + NADPH <=> NADH + NADP (rxn00083; conditional)
  requires: NAD(P) transhydrogenase subunit beta (EC 1.6.1.2) OR Soluble pyridine nucleotide transhydrogenase (EC 1.6.1.1) OR NAD(P) transhydrogenase alpha subunit (EC 1.6.1.2) OR NAD(P)+ transhydrogenase (B-specific) (EC 1.6.1.1)
H2O + NADP <=> NAD + Phosphate (rxn00088; conditional)
H2O + NADP <=> H+ + Nicotinamide + ADPribose 2'-phosphate (rxn00089; conditional)
  requires: NAD(P)+ nucleosidase (EC 3.2.2.6)
S-Adenosyl-L-methionine + Nicotinamide <=> S-Adenosyl-homocysteine + 1-Methylnicotinamide (rxn00939; conditional)
H2O + O2 + 1-Methylnicotinamide <=> H2O2 + H+ + 1-Methyl-4-pyridone-3-carboximide (rxn11592; conditional)
  requires: aldehyde oxidase (EC 1.2.3.1)
2,3-Dimethylmalate <=> Pyruvate + Propionate (rxn00987; conditional)
2,3-Dimethylmalate <=> H2O + Dimethylmaleic acid (rxn02202; conditional)
Methylitaconate <=> Dimethylmaleic acid (rxn02204; conditional)
H2O + O2 + (S)-6-Hydroxynicotine <=> H2O2 + 6-Hydroxypseudooxynicotine (rxn02292; conditional)
  requires: (S)-6-hydroxynicotine oxidase (EC 1.5.3.5)
O2 + 2 6-Hydroxypseudooxynicotine <=> 2 2,6-Dihydroxypseudooxynicotine (rxn07345; conditional)
H2O + 2,6-Dihydroxypseudooxynicotine <=> H+ + 2,6-Dihydroxypyridine + 4-Methylaminobutyrate (rxn07346; conditional)
NADH + O2 + H+ + 2,6-Dihydroxypyridine <=> H2O + NAD + 2,3,6-Trihydroxypyridine (rxn02881; conditional)
O2 + 2,3,6-Trihydroxypyridine <=> CO2 + H+ + Maleamate (rxn07739; gapfilling)
H2O + O2 + (R)-6-Hydroxynicotine <=> H2O2 + 6-Hydroxypseudooxynicotine (rxn04956; conditional)
2 H2O + 1,4,5,6-Tetrahydro-6-oxonicotinate <=> NH3 + 2-Formylglutarate (rxn07774; conditional)
NADH + H+ + 2-Formylglutarate <=> NAD + (S)-2-(Hydroxymethyl)glutarate (rxn07775; conditional)
  requires: 2-hydroxymethylglutarate dehydrogenase (EC 1.1.1.291)
(S)-2-(Hydroxymethyl)glutarate <=> H2O + 2-Methyleneglutarate (rxn07776; gapfilling)
2-Methyleneglutarate <=> Methylitaconate (rxn02756; conditional)
ATP + NH3 + Deamido-NAD => NAD + PPi + AMP + H+ (rxn00138; conditional)
  requires: NAD synthetase (EC 6.3.1.5)
H2O + ATP + L-Glutamine + Deamido-NAD => NAD + PPi + AMP + L-Glutamate + H+ (rxn00190; conditional)
  requires: Glutamine amidotransferase chain of NAD synthetase
O2 + L-Aspartate => H2O2 + Iminoaspartate (rxn00338; conditional)
  requires: L-aspartate oxidase (EC 1.4.3.16)
Glycerone-phosphate + Iminoaspartate => 2 H2O + Phosphate + H+ + Quinolinate (rxn02988; conditional)
  requires: Quinolinate synthetase (EC 4.1.99.-)
2 H+ + PRPP + Quinolinate => CO2 + PPi + Nicotinate ribonucleotide (rxn02402; conditional)
  requires: Quinolinate phosphoribosyltransferase [decarboxylating] (EC 2.4.2.19)
H2O + ATP + PRPP + Niacin <=> ADP + Phosphate + PPi + Nicotinate ribonucleotide (rxn08981; gapfilling)
PPi + Nicotinate ribonucleotide <=> H+ + PRPP + Niacin (rxn01265; conditional)
  requires: Nicotinate phosphoribosyltransferase (EC 2.4.2.11)
S-Adenosyl-L-methionine + Niacin <=> S-Adenosyl-homocysteine + Gynesine (rxn01262; conditional)
  requires: nicotinate N-methyltransferase (EC 2.1.1.7)
H2O + Nicotinamide ribonucleotide <=> H+ + ribose-5-phosphate + Nicotinamide (rxn00940; conditional)
  requires: NMN nucleosidase (EC 3.2.2.14)
PPi + Nicotinamide ribonucleotide <=> H+ + PRPP + Nicotinamide (rxn00941; conditional)
  requires: Nicotinamide phosphoribosyltransferase (EC 2.4.2.12)
Phosphate + N-Ribosylnicotinamide <=> H+ + Nicotinamide + Ribose 1-phosphate (rxn01646; conditional)
  requires: Purine nucleoside phosphorylase (EC 2.4.2.1) OR N-Ribosylnicotinamide phosphorylase (EC 2.4.2.1) OR purine-nucleoside phosphorylase (EC 2.4.2.1)
Phosphate + Nicotinate D-ribonucleoside <=> H+ + Niacin + Ribose 1-phosphate (rxn01647; conditional)
  requires: Purine nucleoside phosphorylase (EC 2.4.2.1) OR purine-nucleoside phosphorylase (EC 2.4.2.1)
H+ + Niacin + 1-Methylpyrrolinium <=> CO2 + Nicotine (rxn02053; gapfilling)
H2O + N-Ribosylnicotinamide <=> H+ + D-Ribose + Nicotinamide (rxn00942; conditional)
H2O + Nicotinamide ribonucleotide <=> NH3 + Nicotinate ribonucleotide (rxn01669; conditional)
ATP + H+ + Nicotinate ribonucleotide <=> PPi + Deamido-NAD (rxn02155; conditional)
  requires: Nicotinate-nucleotide adenylyltransferase (EC 2.7.7.18) OR nicotinate-nucleotide adenylyltransferase (EC 2.7.7.18)
H2O + Deamido-NAD <=> AMP + 2 H+ + Nicotinate ribonucleotide (rxn02154; conditional)
H2O + Nicotinate ribonucleotide => Phosphate + Nicotinate D-ribonucleoside (rxn02400; conditional)
  requires: 5'-nucleotidase (EC 3.1.3.5)
ADP + H+ + Nicotinate ribonucleotide <=> ATP + Nicotinate D-ribonucleoside (rxn02401; conditional)
H2O + Nicotinamide ribonucleotide => Phosphate + N-Ribosylnicotinamide (rxn01670; conditional)
  requires: 5'-nucleotidase (EC 3.1.3.5) OR NMN phosphatase (EC 3.1.3.5)
ATP + N-Ribosylnicotinamide <=> ADP + H+ + Nicotinamide ribonucleotide (rxn01671; conditional)
  requires: Ribosylnicotinamide kinase (EC 2.7.1.22) OR Ribosylnicotinamide kinase, eukaryotic (EC 2.7.1.22)
NADP + L-Aspartate => NADPH + H+ + Iminoaspartate (rxn05117; conditional)
  requires: L-Aspartate dehydrogenase (EC 1.4.1.21)
NAD + L-Aspartate => NADH + H+ + Iminoaspartate (rxn05119; conditional)
  requires: L-Aspartate dehydrogenase (EC 1.4.1.21)
2 H+ + 6-Hydroxynicotinate + Reducedferredoxin <=> 1,4,5,6-Tetrahydro-6-oxonicotinate + Oxidizedferredoxin (rxn06329; conditional)
2,6-Dihydroxypseudooxynicotine <=> H2O + H+ + 2,6-Dihydroxy-N-methylmyosmine (rxn07737; gapfilling)
H2O + O2 + 1-Methylnicotinamide <=> H2O2 + H+ + N'-Methyl-2-pyridone-5-carboxamide (rxn11917; conditional)
  requires: aldehyde oxidase (EC 1.2.3.1)
ATP + Glycine + Niacin <=> PPi + AMP + H+ + Nicotinurate (rxn11953; gapfilling)
2 O2 + 2 2,3,6-Trihydroxypyridine <=> 2 H2O2 + H+ + Blue pigment (rxn12015; gapfilling)
NADH + O2 + 2 H+ + 6-Hydroxynicotinate <=> H2O + NAD + CO2 + 2,5-Dihydroxypyridine (rxn12746; conditional)
O2 + 2,5-Dihydroxypyridine <=> H+ + N-Formyl maleamic acid (rxn12749; conditional)
  requires: 2,5-dihydroxypyridine 5,6-dioxygenase (EC 1.13.11.9)